Continued defect in IRF-3-deficient BMDCs
Control of Herpes Simplex Virus Replication Is Mediated through an Interferon Regulatory Factor 3-Dependent Pathway . Vineet D. Menachery, et al. J Virol. 2009 Dec;83(23):12399-12406. PMC2786705, F8

Model for continued defect in IRF-3-deficient BMDCs. Postattachment, HSV-1 infection is recognized through an unknown sensor mechanism that leads to activation of IRF-3. The early recognition pathway mediates the production of type I IFN- and IRF-3-dependent ISGs, leading to the control of HSV-1 replication via the type I IFN cascade. However, pretreatment with IFN does not restore HSV-1 replication in IRF-3−/− BMDCs to WT levels. The continued defect is potentially due to three, nonexclusive mechanisms outlined in white squares: defective IFN amplification, defective antiviral trigger signaling, and IRF-3-dependent gene synergy with the antiviral response. One or more of these mechanisms leads to continued defect in the control of HSV-1 replication in IRF-3−/− BMDCs compared to WT BMDCs after IFN treatment.

Candidate Homo sapiens genes, from OCR of the figure and alias matching: STAT2, STAT1, IRF3
